Glucose conversion in an organism that the file does not name
Subsystem of OptFlux repository model iWV1314, a genome-scale metabolic model of an organism that the file does not name. It holds 5 reactions and 3 genes.

reaction | equation | compartment | EC | gene rule | PMID
r2: Spontaneous conversion | D-glucose_C6H12O6 ⇌ 0.33333 alpha-D-glucose_C6H12O6 + 0.66667 beta-D-glucose_C6H12O6 | cytosol | - | - | -
r4: Aldose 1-epimerase | alpha-D-glucose_C6H12O6 ⇌ beta-D-glucose_C6H12O6 | cytosol | 5.1.3.3 | AO090012000809 | -
r3: Aldose 1-epimerase | alpha-D-glucose_C6H12O6 ⇌ beta-D-glucose_C6H12O6 | cytosol | 5.1.3.3 | AO090020000042 | -
r5: Aldose 1-epimerase | alpha-D-glucose_C6H12O6 ⇌ beta-D-glucose_C6H12O6 | cytosol | 5.1.3.3 | AO090023000671 | -
r1: Spontaneous conversion | D-glucose_C6H12O6 ⇌ 0.33333 alpha-D-glucose_C6H12O6 + 0.66667 beta-D-glucose_C6H12O6 | extracellular | - | - | -